Pimeloyl-CoA biosynthesis in Staphylococcus epidermidis (strain ATCC 35984 / DSM 28319 / BCRC 17069 / CCUG 31568 / BM 3577 / RP62A)

Class: Metabolic intermediate metabolism

Sub-pathway: pimeloyl-CoA from pimelate
Step 1 of 1: 6-carboxyhexanoate--CoA ligase, gene bioW (SERP2393), UniProt Q5HKF3, EC 6.2.1.14
  heptanedioate + ATP + CoA = 6-carboxyhexanoyl-CoA + AMP + diphosphate [RHEA:14781]
  Cofactors: Mg(2+)
  Evidence for the pathway: by sequence model
